MNXR167749: reaction in the MetaNetX namespace

Reaction: NADH (MNXM10) + H(+) (MNXM1) + 22-oxodocosanoate (MNXM6762) = 22-hydroxydocosanoate (MNXM6761) + NAD(+) (MNXM8)
Mass and charge balanced.

The same reaction in each source database:
- Rhea 40087: 22-hydroxydocosanoate + NAD(+) = 22-oxodocosanoate + NADH + H(+)
